Operon: ybiT
Organism: Escherichia coli K-12 MG1655
Source: RegulonDB 14.5
Location: 855963-857555, forward strand
Promoter sequences: the transcription start is the capital letter

Genes in order:
1. ybiT (b0820): ATP-binding protein YbiT

Transcription units:
- ybiT, from promoter ybiTp, start -16 from ybiT, sequence taagcgaggagcaggatcttctttcagacttatggcataatgcgcggtttgtcatatctcTtttcaggatacgcctgtgtt; activated by CRP-cyclic-AMP, Rob; repressed by AscG, CRP-cyclic-AMP. Weak evidence.
